MIR1226 (Homo sapiens): relations recorded in Comparative Toxicogenomics Database

MIR1226 is affected by 17beta-estradiol [PMID 24877718]; DDT [PMID 25014179]; Silver [PMID 26551752]; beryllium sulfate [PMID 33197057]; cyclosporin A [PMID 27989131]; doxorubicin [PMID 26842497].